Ortholog: tachykinin receptor 1
KEGG ortholog K04222
Symbol: TACR1

[Pathways]
* Calcium signaling pathway (map04020)
* Neuroactive ligand-receptor interaction (map04080)
* Neuroactive ligand signaling (map04082)
* map04900 (map04900)

[Functional classification]
* KEGG Orthology (KO) > Brite Hierarchies > Protein families: signaling and cellular processes > G protein-coupled receptors
* G protein-coupled receptors > Rhodopsin family > Peptide > Tachykinin

[Genes in model organisms]
* Homo sapiens (human): TACR1
* Mus musculus (house mouse): Tacr1
* Rattus norvegicus (rat): Tacr1
* Danio rerio (zebrafish): tacr1a, tacr1b

[Cross-references]
* GO: 0004995

[References]
* Lai JP et al. Full-length and truncated neurokinin-1 receptor expression and function during monocyte/macrophage differentiation. Proc Natl Acad Sci U S A 103:7771-6 (2006) doi:10.1073/pnas.0602563103
